# NR5A2-NR0B2 transcription regulation complex
Organism: Homo sapiens
Complex Portal accession: CPX-851
Also called: LRH-1-SHP complex
Assembly: Heterodimer

Transcriptional repressor complex. Binding of NR0B2/SHP to form this complex inhibits transactivation of AR. NR0B2 is able to bind both the apo receptor and the receptor loaded with phospholipids,

Properties: The NR5A2-NR0B2 interaction involves 14 nonpolar contacts, three hydrogen bonds, and an atypical 'charge clamp' formed, in this case, by NR5A2 residues Arg-361 and Glu-534 which replace the typical lysine involved in charge clamps. This unique charge clamp seems to enable NR5A2 to interact with NR0B2..

Gene Ontology: transcription repressor complex (GO:0017053); DNA-binding transcription repressor activity, RNA polymerase II-specific (GO:0001227)

Components:
- NR5A2 (Nuclear receptor subfamily 5 group A member 2, UniProt O00482), 1 copy
- NR0B2 (Nuclear receptor subfamily 0 group B member 2, UniProt Q15466), 1 copy

PDB structures: 1yuc, 4dor, 4oni
Evidence: physical interaction evidence used in manual assertion (ECO:0000353); intact:EBI-15981005
References: PMID 22504882, PMID 15723037